Pathway: D-alanine biosynthesis
Organism: Brucella ovis (strain ATCC 25840 / 63/290 / NCTC 10512)

Class: Amino-acid biosynthesis

Sub-pathway: D-alanine from L-alanine
Step 1 of 1: Alanine racemase, gene alr (BOV_A0865), UniProt A5VVI9, EC 5.1.1.1
  L-alanine = D-alanine [RHEA:20249]
  Cofactors: pyridoxal 5'-phosphate
  Evidence for the pathway: by sequence model
